Curated chemical-gene interactions, Comparative Toxicogenomics Database (part 2 of 3)
Organism: Homo sapiens

- the compound inhibits the reaction [MACC1 protein results in increased expression of S100A4 protein] (PMID 36008464)
- the compound inhibits the reaction [[Lapatinib results in decreased susceptibility to Lapatinib] which results in increased phosphorylation of MTOR protein] (PMID 26643609)
- enzalutamide promotes the reaction [the compound results in decreased expression of MYC protein] (PMID 25970160)
- [the compound binds to Polyethyleneimine] which results in increased expression of MYC mRNA (PMID 25988281)
- [the compound co-treated with bicalutamide] results in decreased expression of MYC mRNA (PMID 28500234)
- [the compound co-treated with bicalutamide] results in decreased expression of MYC protein (PMID 28500234)
- the compound inhibits the reaction [bicalutamide results in increased expression of MYC protein] (PMID 28500234)
- the compound inhibits the reaction [TNF protein results in increased expression of MYC mRNA] (PMID 20215516)
- the compound inhibits the reaction [TNFSF11 protein results in increased expression of NFATC1 mRNA] (PMID 26792726)
- the compound inhibits the reaction [TNFSF11 protein results in increased expression of NFATC1 protein] (PMID 26792726)
- the compound inhibits the reaction [TNF protein results in increased degradation of NFKBIA protein] (PMID 20215516)
- the compound inhibits the reaction [TNF protein results in increased phosphorylation of NFKBIA protein] (PMID 20215516, 27492973)
- the compound inhibits the reaction [Lithium Chloride results in increased expression of NKD1 mRNA] (PMID 24534281)
- [the compound co-treated with bicalutamide] results in decreased expression of NKX3-1 mRNA (PMID 28500234)
- the compound inhibits the reaction [[Adenosine Triphosphate co-treated with lipopolysaccharide, E coli O55-B5] results in increased expression of NLRP3 protein] (PMID 33524445)
- the compound binds to and results in increased activity of NR1I3 protein alternative form (PMID 31312845)
- the compound inhibits the reaction [TNFSF11 protein results in increased expression of OSCAR mRNA] (PMID 26792726)
- 1,2-bis(2-aminophenoxy)ethane N,N,N',N'-tetraacetic acid acetoxymethyl ester inhibits the reaction [the compound results in increased cleavage of PARP1 protein] (PMID 30258081)
- bicalutamide promotes the reaction [the compound results in increased expression of PARP1 protein modified form] (PMID 28500234)
- Hydrogen Peroxide promotes the reaction [the compound results in increased cleavage of PARP1 protein] (PMID 24750999)
- TP53 gene mutant form promotes the reaction [the compound results in increased cleavage of PARP1 protein] (PMID 30258081)
- WNT7A protein affects the reaction [the compound results in increased cleavage of PARP1 protein] (PMID 25174399)
- the compound inhibits the reaction [Oxygen deficiency results in increased expression of PDK1 mRNA] (PMID 36318118)
- the compound inhibits the reaction [Oxygen deficiency results in increased expression of PDK3 mRNA] (PMID 36318118)
- the compound inhibits the reaction [Oxygen deficiency results in increased expression of PGK1 mRNA] (PMID 36318118)
- the compound inhibits the reaction [PIK3CA protein modified form results in increased expression of PPP2R1B mRNA] (PMID 27542212)
- Imatinib Mesylate promotes the reaction [the compound results in decreased expression of RELA protein] (PMID 27492973)
- the compound inhibits the reaction [[Lapatinib results in decreased susceptibility to Lapatinib] which results in increased phosphorylation of RELA protein] (PMID 26643609)
- the compound inhibits the reaction [TNF protein affects the localization of RELA protein] (PMID 20215516, 27492973)
- the compound inhibits the reaction [TNF protein results in increased activity of RELA protein] (PMID 20215516)
- the compound inhibits the reaction [WNT3A protein affects the localization of RELA protein] (PMID 27492973)
- the compound promotes the reaction [Imatinib Mesylate results in decreased expression of RELA protein] (PMID 27492973)
- the compound results in decreased phosphorylation of and affects the localization of RELA protein (PMID 26116531)
- the compound inhibits the reaction [Adenosine Triphosphate results in increased expression of RHOF mRNA] (PMID 29733962)
- the compound inhibits the reaction [Adenosine Triphosphate results in increased expression of S100A4 protein] (PMID 29733962)
- the compound inhibits the reaction [SLC22A7 protein results in increased uptake of Rhodamine 123] (PMID 38280639)
- the compound inhibits the reaction [SLC22A8 protein results in increased uptake of 4-carboxyfluorescein] (PMID 38280639)
- the compound inhibits the reaction [SLC5A5 protein results in increased uptake of Iodides] (PMID 32065294)
- the compound inhibits the reaction [TGFB1 protein results in increased phosphorylation of SMAD2 protein] (PMID 36870549)
- the compound inhibits the reaction [TGFB1 protein results in increased phosphorylation of SMAD3 protein] (PMID 28318631, 36870549)
- the compound inhibits the reaction [[Lapatinib results in decreased susceptibility to Lapatinib] which results in increased expression of SNAI1 protein] (PMID 26643609)
- the compound inhibits the reaction [TGFB1 protein results in increased phosphorylation of SNAI1 protein] (PMID 36870549)
- the compound inhibits the reaction [TGFB1 protein results in increased phosphorylation of SNAI2 protein] (PMID 36870549)
- WNT7A protein affects the reaction [the compound results in increased expression of SNAI2 protein] (PMID 25174399)
- the compound inhibits the reaction [[Lapatinib results in decreased susceptibility to Lapatinib] which results in increased phosphorylation of SRC protein] (PMID 26643609)
- enzalutamide promotes the reaction [the compound results in decreased phosphorylation of and results in decreased activity of STAT3 protein] (PMID 25970160)
- the compound inhibits the reaction [Erlotinib Hydrochloride results in increased phosphorylation of STAT3 protein] (PMID 23894143)
- [the compound inhibits the reaction [Erlotinib Hydrochloride results in increased phosphorylation of STAT3 protein]] which results in increased susceptibility to Erlotinib Hydrochloride (PMID 23894143)
- the compound inhibits the reaction [STAT3 protein results in decreased susceptibility to enzalutamide] (PMID 25970160)
- the compound inhibits the reaction [TNFSF11 protein results in increased phosphorylation of STAT3 protein] (PMID 26792726)
- the compound results in decreased expression of and results in decreased phosphorylation of and results in decreased activity of STAT3 protein (PMID 25970160)
- the compound results in decreased expression of and results in decreased phosphorylation of STAT3 protein (PMID 24552774)
- the compound inhibits the reaction [TGFB1 protein results in increased expression of VIM mRNA] (PMID 28318631)
- the compound inhibits the reaction [TGFB1 protein results in increased phosphorylation of VIM protein] (PMID 36870549)
- [the compound binds to Polyethyleneimine] which results in increased expression of TP53 mRNA (PMID 25988281)
- TP53 gene mutant form results in increased susceptibility to the compound (PMID 30258081)
- TP53 protein mutant form results in increased susceptibility to the compound (PMID 30258081)
- TP53 protein results in decreased susceptibility to the compound (PMID 30258081)
- [the compound co-treated with bicalutamide] results in decreased expression of UBE2C mRNA (PMID 28500234)
- the compound inhibits the reaction [[Lapatinib results in decreased susceptibility to Lapatinib] which results in increased expression of VIM protein] (PMID 26643609)
- WNT7A protein results in increased susceptibility to the compound (PMID 25174399)

Effects on cell and tissue processes:
- the compound affects 2-oxoglutarate metabolic process, in Neurons, Cell Line, Transformed, Intracellular Space (PMID 36318118)
- the compound affects 2-oxoglutarate metabolic process, in Neurons, Cell Line, Transformed (PMID 36318118)
- [the compound affects 2-oxoglutarate metabolic process] which results in decreased abundance of alpha-hydroxyglutarate, in Neurons, Cell Line, Transformed (PMID 36318118)
- [the compound affects 2-oxoglutarate metabolic process] which results in increased abundance of Ketoglutaric Acids, in Neurons, Cell Line, Transformed, Intracellular Space (PMID 36318118)
- [[the compound affects 2-oxoglutarate metabolic process] which results in increased abundance of Ketoglutaric Acids] which results in decreased abundance of alpha-hydroxyglutarate, in Neurons, Cell Line, Transformed, Intracellular Space (PMID 36318118)
- the compound inhibits the reaction [[Oxygen deficiency affects 2-oxoglutarate metabolic process] which results in decreased abundance of Ketoglutaric Acids], in Neurons, Cell Line, Transformed (PMID 36318118)
- the compound inhibits the reaction [[Oxygen deficiency affects 2-oxoglutarate metabolic process] which results in increased abundance of alpha-hydroxyglutarate], in Neurons, Cell Line, Transformed (PMID 36318118)
- [the compound results in increased negative regulation of ligase activity] which results in decreased acetyl-CoA carboxylase activity, in HCT116 Cells (PMID 30258081)
- [the compound co-treated with [[2,2',2''-terpyridine binds to Palladium binds to Chlorine] which binds to Saccharin]] results in increased activation of cysteine-type endopeptidase activity involved in apoptotic process, in MCF-7 Cells, Neoplastic Stem Cells (PMID 26234907)
- [[the compound co-treated with [[2,2',2''-terpyridine binds to Palladium binds to Chlorine] which binds to Saccharin]] results in increased activation of cysteine-type endopeptidase activity involved in apoptotic process] which results in increased cleavage of KRT18 protein, in MCF-7 Cells, Neoplastic Stem Cells (PMID 26234907)
- [the compound co-treated with Coordination Complexes] results in increased activation of cysteine-type endopeptidase activity involved in apoptotic process, in MCF-7 Cells, Neoplastic Stem Cells (PMID 26234907)
- [[the compound co-treated with Coordination Complexes] results in increased activation of cysteine-type endopeptidase activity involved in apoptotic process] which results in increased cleavage of KRT18 protein, in MCF-7 Cells, Neoplastic Stem Cells (PMID 26234907)
- the compound analog results in decreased activation of protein kinase B activity, in Liver, Cell Line, Tumor (PMID 28284560)
- the compound results in decreased activation of protein kinase B activity, in Synovial Membrane, Fibroblasts, Cells, Cultured (PMID 26703449)
- the compound results in decreased activation of protein kinase B activity, in Liver, Cell Line, Tumor (PMID 28284560)
- the compound results in increased activation of protein kinase B activity, in HCT116 Cells (PMID 30258081)
- [the compound results in increased negative regulation of protein serine/threonine kinase activity] which results in decreased AMP-activated protein kinase activity, in HCT116 Cells (PMID 30258081)
- the compound promotes the reaction [[[2,2',2''-terpyridine binds to Palladium binds to Chlorine] which binds to Saccharin] which results in increased apoptotic chromosome condensation], in MCF-7 Cells, Neoplastic Stem Cells (PMID 26234907)
- the compound promotes the reaction [Coordination Complexes results in increased apoptotic chromosome condensation], in MCF-7 Cells, Neoplastic Stem Cells (PMID 26234907)
- 7-methyl-5-(1-((3-(trifluoromethyl)phenyl)acetyl)-2,3-dihydro-1H-indol-5-yl)-7H-pyrrolo(2,3-d)pyrimidin-4-amine inhibits the reaction [the compound results in increased apoptotic process], in Hep G2 Cells (PMID 26917416)
- 7-methyl-5-(1-((3-(trifluoromethyl)phenyl)acetyl)-2,3-dihydro-1H-indol-5-yl)-7H-pyrrolo(2,3-d)pyrimidin-4-amine inhibits the reaction [the compound results in increased apoptotic process], in Hepatocytes, Cell Line, Tumor (PMID 26917416)
- Acetylcysteine inhibits the reaction [the compound results in increased apoptotic process], in HL-60 Cells (PMID 20215516)
- Acetylcysteine inhibits the reaction [[the compound results in increased cellular response to ionizing radiation] which results in increased apoptotic process], in Lung, Cell Line, Tumor (PMID 24750999)
- the compound promotes the reaction [Cisplatin results in increased apoptotic process], in Tongue, Cell Line, Tumor (PMID 30143678)
- the compound results in increased apoptotic process, in HL-60 Cells (PMID 20215516)
- the compound results in increased apoptotic process, in Granulocyte Precursor Cells, Tumor Cells, Cultured (PMID 20215516)
- the compound results in increased apoptotic process, in Stem Cells, Tumor Cells, Cultured (PMID 20215516)
- the compound results in increased apoptotic process, in Ovary, Cell Line, Tumor (PMID 25174399, 27497986)
- the compound results in increased apoptotic process, in Hep G2 Cells (PMID 26917416)
- the compound results in increased apoptotic process, in Hepatocytes, Cell Line, Tumor (PMID 26917416)
- the compound results in increased apoptotic process, in Colon, Tumor Cells, Cultured (PMID 21531761)
- the compound results in increased apoptotic process, in HCT116 Cells (PMID 21531761)
- the compound results in increased apoptotic process, in Tongue, Cell Line, Tumor (PMID 29251334, 30143678)
- the compound results in increased apoptotic process, in Kidney, Cell Line, Tumor (PMID 29843133)
- the compound results in increased apoptotic process, in Blood, Cell Line, Tumor (PMID 27492973)
- the compound results in increased apoptotic process, in Pancreas, Cell Line, Tumor (PMID 35115509)
- [the compound results in increased cellular response to ionizing radiation] which results in increased apoptotic process, in Lung, Cell Line, Tumor (PMID 24750999)
- the compound affects aspartate metabolic process, in Neurons, Cell Line, Transformed, Intracellular Space (PMID 36318118)
- [the compound affects aspartate metabolic process] which results in increased abundance of Aspartic Acid, in Neurons, Cell Line, Transformed, Intracellular Space (PMID 36318118)
- the compound results in decreased ATP biosynthetic process, in HeLa Cells (PMID 21871175)
- [TP53 gene mutant form results in increased susceptibility to the compound] which results in increased ATP generation from ADP, in HCT116 Cells (PMID 30258081)
- the compound affects ATP metabolic process, in Neurons, Cell Line, Transformed (PMID 36318118)
- the compound affects ATP metabolic process, in Ovary, Cell Line, Tumor (PMID 36318118)
- the compound affects ATP metabolic process, in Lung, Cell Line, Tumor (PMID 36318118)
- [the compound affects ATP metabolic process] which results in decreased abundance of Adenosine Triphosphate, in Neurons, Cell Line, Transformed (PMID 36318118)
- [the compound affects ATP metabolic process] which results in decreased abundance of Adenosine Triphosphate, in Ovary, Cell Line, Tumor (PMID 36318118)
- [the compound affects ATP metabolic process] which results in decreased abundance of Adenosine Triphosphate, in Lung, Cell Line, Tumor (PMID 36318118)
- [the compound affects ATP metabolic process] which results in increased abundance of Adenosine Diphosphate, in Neurons, Cell Line, Transformed (PMID 36318118)
- [the compound affects ATP metabolic process] which results in increased abundance of Adenosine Diphosphate, in Ovary, Cell Line, Tumor (PMID 36318118)
- [the compound affects ATP metabolic process] which results in increased abundance of Adenosine Diphosphate, in Lung, Cell Line, Tumor (PMID 36318118)
- [the compound affects ATP metabolic process] which results in increased abundance of Adenosine Monophosphate, in Neurons, Cell Line, Transformed (PMID 36318118)
- the compound results in increased autophagosome assembly, in MCF-7 Cells (PMID 21871175)
- the compound inhibits the reaction [[Resveratrol co-treated with TNF protein] results in increased autophagosome organization], in Human Umbilical Vein Endothelial Cells (PMID 24145604)
- the compound results in increased autophagy, in HeLa Cells (PMID 21871175)
- the compound results in decreased canonical Wnt signaling pathway, in Caco-2 Cells (PMID 21531761)
- the compound results in decreased canonical Wnt signaling pathway, in HCT116 Cells (PMID 21531761)
- the compound results in decreased canonical Wnt signaling pathway, in Colon, Cell Line, Tumor (PMID 21531761)
- the compound inhibits the reaction [Cisplatin results in increased cell aggregation], in Tongue, Cell Line, Tumor (PMID 30143678)
- the compound results in decreased cell aggregation, in Tongue, Cell Line, Tumor (PMID 30143678)
- [3,4,5,3',4'-pentachlorobiphenyl co-treated with 2,4,5,2',4',5'-hexachlorobiphenyl co-treated with Atrazine co-treated with the compound co-treated with nonachlor co-treated with bisphenol S] inhibits the reaction [EGF protein results in increased cell chemotaxis], in Embryo, Mammalian, Trophoblasts, Cell Line, Transformed (PMID 38185387)
- [3,4,5,3',4'-pentachlorobiphenyl co-treated with 2,4,5,2',4',5'-hexachlorobiphenyl co-treated with Atrazine co-treated with the compound co-treated with nonachlor co-treated with bisphenol S] results in decreased cell chemotaxis, in Embryo, Mammalian, Trophoblasts, Cell Line, Transformed (PMID 38185387)
- CTNNB1 protein inhibits the reaction [the compound results in decreased cell chemotaxis], in Pancreas, Cell Line, Tumor (PMID 35115509)
- Gemcitabine promotes the reaction [the compound results in decreased cell chemotaxis], in Pancreas, Cell Line, Tumor (PMID 35115509)
- the compound promotes the reaction [Gemcitabine results in decreased cell chemotaxis], in Pancreas, Cell Line, Tumor (PMID 35115509)
- the compound results in decreased cell chemotaxis, in Tongue, Cell Line, Tumor (PMID 30143678)
- the compound results in decreased cell chemotaxis, in Pancreas, Cell Line, Tumor (PMID 35115509)
- Acetylcysteine inhibits the reaction [Hydrogen Peroxide promotes the reaction [the compound results in increased cell death]], in Lung, Cell Line, Tumor (PMID 24750999)
- ATG5 protein affects the reaction [the compound results in increased cell death], in HeLa Cells (PMID 21871175)
- enzalutamide promotes the reaction [the compound results in increased cell death], in Prostate, Cell Line, Tumor (PMID 24740322)
- Hydrogen Peroxide promotes the reaction [the compound results in increased cell death], in Lung, Cell Line, Tumor (PMID 24750999)
- the compound results in increased cell death, in Prostate, Cell Line, Tumor (PMID 24740322)
- the compound results in increased cell death, in Lung, Cell Line, Tumor (PMID 24750999)
- the compound results in increased cell death, in Breast, Neoplastic Stem Cells, Cells, Cultured (PMID 24552774)
- the compound results in increased cell death, in HeLa Cells (PMID 21871175)
- the compound results in increased cell death, in Caco-2 Cells (PMID 21531761)
- the compound results in increased cell death, in Blood, Cell Line, Tumor (PMID 27099147)
- [the compound results in increased cell death] which results in decreased expression of and results in decreased phosphorylation of STAT3 protein, in Breast, Neoplastic Stem Cells, Cells, Cultured (PMID 24552774)
- [the compound results in increased cell death] which results in decreased expression of CCND1 protein, in Breast, Neoplastic Stem Cells, Cells, Cultured (PMID 24552774)
- [the compound results in increased cell death] which results in decreased expression of CTNNB1 protein, in Breast, Neoplastic Stem Cells, Cells, Cultured (PMID 24552774)
- [the compound results in increased cell death] which results in decreased expression of LRP6 protein, in Breast, Neoplastic Stem Cells, Cells, Cultured (PMID 24552774)
- Oxaliplatin promotes the reaction [the compound results in increased cell death], in Caco-2 Cells (PMID 21531761)
- TNFRSF10B protein affects the reaction [the compound results in increased cell death], in Breast, Neoplastic Stem Cells, Cells, Cultured (PMID 24552774)
- the compound results in decreased cell growth, in Mammary Glands, Human, Epithelial Cells, Cell Line, Transformed (PMID 27542212)
- the compound results in decreased cell growth, in Mammary Glands, Human, Epithelial Cells, Cell Line (PMID 27542212)
- the compound results in decreased cell growth, in Neurons, Cell Line, Transformed (PMID 36318118)
- the compound results in decreased cell growth, in Pancreas, Cell Line, Tumor (PMID 35115509)
- the compound results in decreased cell migration, in Ovary, Cell Line, Tumor (PMID 25174399)
- the compound results in decreased cell migration, in Tongue, Cell Line, Tumor (PMID 30143678)
- [3,4,5,3',4'-pentachlorobiphenyl co-treated with 2,4,5,2',4',5'-hexachlorobiphenyl co-treated with Atrazine co-treated with the compound co-treated with nonachlor co-treated with bisphenol S] affects cell population proliferation, in Embryo, Mammalian, Trophoblasts, Cell Line, Transformed (PMID 38185387)
- 7-methyl-5-(1-((3-(trifluoromethyl)phenyl)acetyl)-2,3-dihydro-1H-indol-5-yl)-7H-pyrrolo(2,3-d)pyrimidin-4-amine inhibits the reaction [the compound results in decreased cell population proliferation], in Hep G2 Cells (PMID 26917416)
- 7-methyl-5-(1-((3-(trifluoromethyl)phenyl)acetyl)-2,3-dihydro-1H-indol-5-yl)-7H-pyrrolo(2,3-d)pyrimidin-4-amine inhibits the reaction [the compound results in decreased cell population proliferation], in Hepatocytes, Cell Line, Tumor (PMID 26917416)
- ATF3 protein affects the reaction [the compound results in decreased cell population proliferation], in Hep G2 Cells (PMID 26917416)
- Cytarabine promotes the reaction [the compound results in decreased cell population proliferation], in HL-60 Cells (PMID 20215516)
- Cytarabine promotes the reaction [the compound results in decreased cell population proliferation], in U937 Cells (PMID 20215516)
- Daunorubicin promotes the reaction [the compound results in decreased cell population proliferation], in HL-60 Cells (PMID 20215516)
- Daunorubicin promotes the reaction [the compound results in decreased cell population proliferation], in U937 Cells (PMID 20215516)
- EGF protein affects the reaction [[3,4,5,3',4'-pentachlorobiphenyl co-treated with 2,4,5,2',4',5'-hexachlorobiphenyl co-treated with Atrazine co-treated with the compound co-treated with nonachlor co-treated with bisphenol S] affects cell population proliferation], in Embryo, Mammalian, Trophoblasts, Cell Line, Transformed (PMID 38185387)
- Etoposide promotes the reaction [the compound results in decreased cell population proliferation], in HL-60 Cells (PMID 20215516)
- Etoposide promotes the reaction [the compound results in decreased cell population proliferation], in U937 Cells (PMID 20215516)
- Gemcitabine promotes the reaction [the compound results in decreased cell population proliferation], in Pancreas, Cell Line, Tumor (PMID 35115509)
- IGF1R protein affects the reaction [the compound results in decreased cell population proliferation], in Ovary, Cell Line, Tumor (PMID 27497986)
- the compound deficiency results in increased cell population proliferation, in Neurons, Cell Line, Transformed (PMID 36318118)
- the compound inhibits the reaction [the compound deficiency results in increased cell population proliferation], in Neurons, Cell Line, Transformed (PMID 36318118)
- the compound promotes the reaction [Carboplatin results in decreased cell population proliferation], in Ovary, Tumor Cells, Cultured (PMID 24736023)
- the compound promotes the reaction [Erlotinib Hydrochloride results in decreased cell population proliferation], in Lung, Cell Line, Tumor (PMID 23894143)
- the compound promotes the reaction [Gemcitabine results in decreased cell population proliferation], in Pancreas, Cell Line, Tumor (PMID 35115509)
- the compound results in decreased cell population proliferation, in HL-60 Cells (PMID 20215516)
- the compound results in decreased cell population proliferation (PMID 20215516)
- the compound results in decreased cell population proliferation, in Ovary, Cell Line, Tumor (PMID 24736023, 25174399, 27497986)
- the compound results in decreased cell population proliferation, in Uterus, Tumor Cells, Cultured (PMID 24534281)
- the compound results in decreased cell population proliferation, in Prostate, Cell Line, Tumor (PMID 24740322)
- the compound results in decreased cell population proliferation, in Hep G2 Cells (PMID 26917416)
- the compound results in decreased cell population proliferation, in Hepatocytes, Cell Line, Tumor (PMID 26917416)
- the compound results in decreased cell population proliferation, in Bone and Bones, Cell Line, Tumor (PMID 25634333)
- the compound results in decreased cell population proliferation, in Breast, Neoplastic Stem Cells (PMID 24552774)
- the compound results in decreased cell population proliferation, in Breast, Neoplastic Stem Cells, Cells, Cultured (PMID 24552774)
- the compound results in decreased cell population proliferation, in HeLa Cells (PMID 21871175)
- the compound results in decreased cell population proliferation, in HCT116 Cells (PMID 21531761)
- the compound results in decreased cell population proliferation, in Caco-2 Cells (PMID 21531761)
- the compound results in decreased cell population proliferation, in HT29 Cells (PMID 21531761)
- the compound results in decreased cell population proliferation, in Colon, Tumor Cells, Cultured (PMID 21531761)
- the compound results in decreased cell population proliferation, in Tongue, Cell Line, Tumor (PMID 29251334)
- the compound results in decreased cell population proliferation, in Kidney, Cell Line, Tumor (PMID 29843133)
- the compound results in decreased cell population proliferation, in Neurons, Cell Line, Transformed (PMID 36318118)
- the compound results in decreased cell population proliferation, in Pancreas, Cell Line, Tumor (PMID 35115509)
- [the compound results in decreased cell population proliferation] which results in decreased expression of and results in decreased phosphorylation of STAT3 protein, in Breast, Neoplastic Stem Cells, Cells, Cultured (PMID 24552774)
- [the compound results in decreased cell population proliferation] which results in decreased expression of CCND1 protein, in Breast, Neoplastic Stem Cells, Cells, Cultured (PMID 24552774)
- [the compound results in decreased cell population proliferation] which results in decreased expression of CTNNB1 protein, in Breast, Neoplastic Stem Cells, Cells, Cultured (PMID 24552774)
- [the compound results in decreased cell population proliferation] which results in decreased expression of LRP6 protein, in Breast, Neoplastic Stem Cells, Cells, Cultured (PMID 24552774)
- [Oxaliplatin co-treated with the compound] results in decreased cell population proliferation, in Caco-2 Cells (PMID 21531761)

Compound: Niclosamide (MeSH D009534)
